Reaction: dTDP-L-oleandrose + Avermectin B2b aglycone <-> dTDP + Avermectin B2b monosaccharide (SABIO-RK)